DDR1 (discoidin domain receptor tyrosine kinase 1)
Signalling relations curated in SPIKE. Organism: Homo sapiens.

Member of: RTKs (family); DDR1-PAR6 (complex)
Upstream: TP53 activates (+) DDR1 by transcription regulation. Automated transfer [Riley 2008, PMID 18431400]
Interacts with: SNRNP40 (IP) [PMID 16169070]; TTR (IP) [PMID 16169070]; SNAPIN (IP) [PMID 16169070]; TM4SF1 (IP) [PMID 16169070]; BEND5 (Y2H) [PMID 17145710]; NCK2 [PMID 16337946]; PTPN11 (IP) [PMID 16337946]; RGS2 (IP) [PMID 16169070]